EC 6.3.5.6: asparaginyl-tRNA synthase (glutamine-hydrolyzing) (part 2 of 2)

Other names: Asp-AdT; aspartyl-tRNA(Asn) amidotransferase; Asp-tRNA(Asn) amidotransferase; GatCAB
Class: Ligases (EC 6.-.-.-) > Forming carbon-nitrogen bonds (EC 6.3.-.-) > Carbon--nitrogen ligases with glutamine as amido-N-donor (EC 6.3.5.-)
Reaction catalysed:
- L-aspartyl-tRNA(Asn) + L-glutamine + ATP + H2O = L-asparaginyl-tRNA(Asn) + L-glutamate + ADP + phosphate + 2 H(+)
Rhea reactions: L-aspartyl-tRNA(Asn) + L-glutamine + ATP + H2O = L-asparaginyl-tRNA(Asn) + L-glutamate + ADP + phosphate + 2 H(+) (RHEA:14513)
Comments:
- This reaction forms part of a two-reaction system for producing asparaginyl-tRNA in Deinococcus radiodurans and other organisms lacking a specific enzyme for asparagine synthesis.
- In the first step, a non-discriminating ligase (EC 6.1.1.23) mischarges tRNA(Asn) with aspartate, leading to the formation of aspartyl-tRNA(Asn).
- The aspartyl-tRNA(Asn) is not used in protein synthesis until the present enzyme converts it into asparaginyl-tRNA(Asn) (aspartyl-tRNA(Asp) is not a substrate for this enzyme).
- A glutaminase subunit (cf. EC 3.5.1.2) produces an ammonia molecule that is transferred by a 30 A tunnel to a synthase subunit, where it is ligated to the carboxy group that has been activated by phosphorylation.
- Bacterial GatCAB complexes also has the activity of EC 6.3.5.7.
Cofactors recorded on its proteins: Mg(2+) (564)

- Mesoplasma florum (strain ATCC 33453 / NBRC 100688 / NCTC 11704 / L1) (Acholeplasma florum): gatB (Q6F1V4)
- Mesorhizobium japonicum (strain LMG 29417 / CECT 9101 / MAFF 303099) (Mesorhizobium loti (strain MAFF 303099)): gatB (Q98ND3)
- Methanobrevibacter smithii (strain ATCC 35061 / DSM 861 / OCM 144 / PS): gatB (A5UM78)
- Methanocaldococcus jannaschii (strain ATCC 43067 / DSM 2661 / JAL-1 / JCM 10045 / NBRC 100440) (Methanococcus jannaschii): gatB (Q57624)
- Methanococcoides burtonii (strain DSM 6242 / NBRC 107633 / OCM 468 / ACE-M): gatB (Q12VH2)
- Methanococcus aeolicus (strain ATCC BAA-1280 / DSM 17508 / OCM 812 / Nankai-3): gatB (A6UU57)
- Methanococcus maripaludis (strain C5 / ATCC BAA-1333): gatB (A4FXX9)
- Methanococcus maripaludis (strain C6 / ATCC BAA-1332): gatB (A9AAZ8)
- Methanococcus maripaludis (strain C7 / ATCC BAA-1331): gatB (A6VFN7)
- Methanococcus maripaludis (strain DSM 14266 / JCM 13030 / NBRC 101832 / S2 / LL): gatB (P61350)
- Methanococcus vannielii (strain ATCC 35089 / DSM 1224 / JCM 13029 / OCM 148 / SB): gatB (A6UNT0)
- Methanopyrus kandleri (strain AV19 / DSM 6324 / JCM 9639 / NBRC 100938): gatB (Q8TWS2)
- Methanoregula boonei (strain DSM 21154 / JCM 14090 / 6A8): gatB (A7I6L5)
- Methanosarcina acetivorans (strain ATCC 35395 / DSM 2834 / JCM 12185 / C2A): gatB (Q8THJ0)
- Methanosarcina barkeri (strain Fusaro / DSM 804): gatB (Q46E34)
- Methanosarcina mazei (strain ATCC BAA-159 / DSM 3647 / Goe1 / Go1 / JCM 11833 / OCM 88) (Methanosarcina frisia): gatB (Q8PXJ0)
- Methanosphaera stadtmanae (strain ATCC 43021 / DSM 3091 / JCM 11832 / MCB-3): gatB (Q2NHE8)
- Methanospirillum hungatei JF-1 (strain ATCC 27890 / DSM 864 / NBRC 100397 / JF-1): gatB (Q2FQM1)
- Methanothermobacter thermautotrophicus (strain ATCC 29096 / DSM 1053 / JCM 10044 / NBRC 100330 / Delta H) (Methanobacterium thermoautotrophicum): gatB (O27341)
- Methylacidiphilum infernorum (isolate V4) (Methylokorus infernorum (strain V4)): gatB (B3DWT5)
- Methylobacillus flagellatus (strain ATCC 51484 / DSM 6875 / VKM B-1610 / KT): gatB (Q1GYD4)
- Methylobacterium nodulans (strain LMG 21967 / CNCM I-2342 / ORS 2060): gatB (B8IL55)
- Methylobacterium radiotolerans (strain ATCC 27329 / DSM 1819 / JCM 2831 / NBRC 15690 / NCIMB 10815 / 0-1): gatB (B1LUB2)
- Methylobacterium sp. (strain 4-46): gatB (B0UHC4)
- Methylocella silvestris (strain DSM 15510 / CIP 108128 / LMG 27833 / NCIMB 13906 / BL2): gatB (B8EPC0)
- Methylococcus capsulatus (strain ATCC 33009 / NCIMB 11132 / Bath): gatB (Q60CK9)
- Methylorubrum extorquens (strain CM4 / NCIMB 13688) (Methylobacterium extorquens): gatB (B7KTR5)
- Methylorubrum extorquens (strain PA1) (Methylobacterium extorquens): gatB (A9VWZ8)
- Methylorubrum populi (strain ATCC BAA-705 / NCIMB 13946 / BJ001) (Methylobacterium populi): gatB (B1ZIK6)
- Moorella thermoacetica (strain ATCC 39073 / JCM 9320): gatB (Q2RGY5)
- Moraxella catarrhalis (Branhamella catarrhalis): gatB (Q49092)
- Mycobacterium avium (strain 104): gatB (A0QJD1)
- Mycobacterium bovis (strain ATCC BAA-935 / AF2122/97): gatB (P64200)
- Mycobacterium bovis (strain BCG / Pasteur 1173P2): gatB (A1KN04)
- Mycobacterium bovis (strain BCG / Tokyo 172 / ATCC 35737 / TMC 1019): gatB (C1AGC5)
- Mycobacterium leprae (strain Br4923): gatB (B8ZS22)
- Mycobacterium leprae (strain TN): gatB (O33107)
- Mycobacterium sp. (strain JLS): gatB (A3PXN5)
- Mycobacterium sp. (strain KMS): gatB (A1UE81)
- Mycobacterium sp. (strain MCS): gatB (Q1BAT1)
- Mycobacterium tuberculosis (strain ATCC 25177 / H37Ra): gatB (A5U721)
- Mycobacterium tuberculosis (strain ATCC 25618 / H37Rv): gatB (P9WN61)
- Mycobacterium tuberculosis (strain CDC 1551 / Oshkosh): gatB (P9WN60)
- Mycolicibacterium paratuberculosis (strain ATCC BAA-968 / K-10) (Mycobacterium paratuberculosis): gatB (P61346)
- Mycolicibacterium smegmatis (strain ATCC 700084 / mc(2)155) (Mycobacterium smegmatis): gatB (A0QUX1)
- Mycoplasma capricolum subsp. capricolum (strain California kid / ATCC 27343 / NCTC 10154): gatB (Q2SRE4)
- Mycoplasma mobile (strain ATCC 43663 / 163K / NCTC 11711) (Mesomycoplasma mobile): gatB (Q6KHR6)
- Mycoplasma mycoides subsp. mycoides SC (strain CCUG 32753 / NCTC 10114 / PG1): gatB (P61345)
- Mycoplasmoides gallisepticum (strain R(low / passage 15 / clone 2)) (Mycoplasma gallisepticum): gatB (Q7NAN0)
- Mycoplasmoides genitalium (strain ATCC 33530 / DSM 19775 / NCTC 10195 / G37) (Mycoplasma genitalium): gatB (P47346)
- Mycoplasmoides pneumoniae (strain ATCC 29342 / M129 / Subtype 1) (Mycoplasma pneumoniae): gatB (P75533)
- Mycoplasmopsis agalactiae (strain NCTC 10123 / CIP 59.7 / PG2) (Mycoplasma agalactiae): gatB (A5IZF7)
- Mycoplasmopsis pulmonis (strain UAB CTIP) (Mycoplasma pulmonis): gatB (Q98R09)
- Mycoplasmopsis synoviae (strain 53) (Mycoplasma synoviae): gatB (Q4A6V9)
- Myxococcus xanthus (strain DK1622): gatB (Q1DCA2)
- Natronomonas pharaonis (strain ATCC 35678 / DSM 2160 / CIP 103997 / JCM 8858 / NBRC 14720 / NCIMB 2260 / Gabara) (Halobacterium pharaonis): gatB (Q3IT33)
- Neisseria gonorrhoeae (strain ATCC 700825 / FA 1090): gatB (Q5F8V0)
- Neisseria gonorrhoeae (strain NCCP11945): gatB (B4RM87)
- Neisseria meningitidis serogroup A / serotype 4A (strain DSM 15465 / Z2491): gatB (Q9JTZ3)
- Neisseria meningitidis serogroup B (strain ATCC BAA-335 / MC58): gatB (Q9JYZ7)
- Neisseria meningitidis serogroup C (strain 053442): gatB (A9M005)
- Neisseria meningitidis serogroup C / serotype 2a (strain ATCC 700532 / DSM 15464 / FAM18): gatB (A1KUI0)
- Nitratidesulfovibrio vulgaris (strain ATCC 29579 / DSM 644 / CCUG 34227 / NCIMB 8303 / VKM B-1760 / Hildenborough) (Desulfovibrio vulgaris): gatB (Q72AV5)
- Nitratidesulfovibrio vulgaris (strain DP4) (Desulfovibrio vulgaris): gatB (A1VCY2)
- Nitratidesulfovibrio vulgaris (strain DSM 19637 / Miyazaki F) (Desulfovibrio vulgaris): gatB (B8DKV6)
- Nitrobacter hamburgensis (strain DSM 10229 / NCIMB 13809 / X14): gatB (Q1QL34)
- Nitrobacter winogradskyi (strain ATCC 25391 / DSM 10237 / CIP 104748 / NCIMB 11846 / Nb-255): gatB (Q3SR35)
- Nitrosococcus oceani (strain ATCC 19707 / BCRC 17464 / JCM 30415 / NCIMB 11848 / C-107): gatB (Q3J9M1)
- Nitrosomonas europaea (strain ATCC 19718 / CIP 103999 / KCTC 2705 / NBRC 14298): gatB (Q82T56)
- Nitrosomonas eutropha (strain DSM 101675 / C91 / Nm57): gatB (Q0AFP3)
- Nitrosospira multiformis (strain ATCC 25196 / NCIMB 11849 / C 71): gatB (Q2YC90)
- Nocardia farcinica (strain IFM 10152): gatB (Q5YRV4)
- Nocardioides sp. (strain ATCC BAA-499 / JS614): gatB (A1SMA0)
- Nostoc punctiforme (strain ATCC 29133 / PCC 73102): gatB (B2J8F0)
- Nostoc sp. (strain PCC 7120 / SAG 25.82 / UTEX 2576): gatB (Q8YX22)
- Novosphingobium aromaticivorans (strain ATCC 700278 / DSM 12444 / CCUG 56034 / CIP 105152 / NBRC 16084 / F199): gatB (Q2G4F6)
- Oceanobacillus iheyensis (strain DSM 14371 / CIP 107618 / JCM 11309 / KCTC 3954 / HTE831): gatB (Q8ES77)
- Oenococcus oeni (strain ATCC BAA-331 / PSU-1): gatB (Q04DD2)
- Oleidesulfovibrio alaskensis (strain ATCC BAA-1058 / DSM 17464 / G20) (Desulfovibrio alaskensis): gatB (Q30Y35)
- Opitutus terrae (strain DSM 11246 / JCM 15787 / PB90-1): gatB (B1ZQN4)
- Orientia tsutsugamushi (strain Boryong) (Rickettsia tsutsugamushi): gatB (A5CEC9)
- Orientia tsutsugamushi (strain Ikeda) (Rickettsia tsutsugamushi): gatB (B3CQQ8)
- Paenarthrobacter aurescens (strain TC1): gatB (A1R4R2)
- Paraburkholderia phymatum (strain DSM 17167 / CIP 108236 / LMG 21445 / STM815) (Burkholderia phymatum): gatB (B2JJW3)
- Paraburkholderia phytofirmans (strain DSM 17436 / LMG 22146 / PsJN) (Burkholderia phytofirmans): gatB (B2T1M5)
- Paraburkholderia xenovorans (strain LB400): gatB (Q146Y4)
- Paramagnetospirillum magneticum (strain ATCC 700264 / AMB-1) (Magnetospirillum magneticum): gatB (Q2W6Y7)
- Parasynechococcus marenigrum (strain WH8102): gatB (Q7U3S3)
- Pediococcus pentosaceus (strain ATCC 25745 / CCUG 21536 / LMG 10740 / 183-1w): gatB (Q03EG6)
- Pelagibacter ubique (strain HTCC1062): gatB (Q4FLQ8)
- Pelobacter propionicus (strain DSM 2379 / NBRC 103807 / OttBd1): gatB (A1ATL4)
- Pelodictyon phaeoclathratiforme (strain DSM 5477 / BU-1): gatB (B4SBR1)
- Pelotomaculum thermopropionicum (strain DSM 13744 / JCM 10971 / SI): gatB (A5CZ96)
- Persephonella marina (strain DSM 14350 / EX-H1): gatB (C0QUH9)
- Picosynechococcus sp. (strain ATCC 27264 / PCC 7002 / PR-6) (Agmenellum quadruplicatum): gatB (B1XKN8)
- Polynucleobacter asymbioticus (strain DSM 18221 / CIP 109841 / QLW-P1DMWA-1) (Polynucleobacter necessarius subsp. asymbioticus): gatB (A4T0G5)
- Prochlorococcus marinus (strain AS9601): gatB (A2BNH6)
- Prochlorococcus marinus (strain MIT 9303): gatB (A2CDJ8)
- Prochlorococcus marinus (strain MIT 9312): gatB (Q31DD5)
- Prochlorococcus marinus (strain MIT 9313): gatB (Q7TUK1)
- Prochlorococcus marinus (strain MIT 9515): gatB (A2BU03)
- Prochlorococcus marinus (strain NATL1A): gatB (A2BZG6)
- Prochlorococcus marinus (strain NATL2A): gatB (Q46I09)
- Prochlorococcus marinus (strain SARG / CCMP1375 / SS120): gatB (Q7VEG1)
- Prochlorococcus marinus subsp. pastoris (strain CCMP1986 / NIES-2087 / MED4): gatB (Q7V3M7)
- Prosthecochloris aestuarii (strain DSM 271 / SK 413): gatB (B4S5P3)
- Protochlamydia amoebophila (strain UWE25): gatB (Q6MDF6)
- Pseudarthrobacter chlorophenolicus (strain ATCC 700700 / DSM 12829 / CIP 107037 / JCM 12360 / KCTC 9906 / NCIMB 13794 / A6) (Arthrobacter chlorophenolicus): gatB (B8HFK2)
- Pseudomonas aeruginosa (strain ATCC 15692 / DSM 22644 / CIP 104116 / JCM 14847 / LMG 12228 / 1C / PRS 101 / PAO1): gatB (Q9HVT7)
- Pseudomonas aeruginosa (strain LESB58): gatB (B7V024)
- Pseudomonas aeruginosa (strain UCBPP-PA14): gatB (Q02GV7)
- Pseudomonas entomophila (strain DSM 28517 / CCUG 61470 / CECT 7985 / L48): gatB (Q1IED4)
- Pseudomonas fluorescens (strain ATCC BAA-477 / NRRL B-23932 / Pf-5): gatB (Q4KIA9)
- Pseudomonas fluorescens (strain Pf0-1): gatB (Q3KI28)
- Pseudomonas fluorescens (strain SBW25): gatB (C3K6Y3)
- Pseudomonas paraeruginosa (strain DSM 24068 / PA7) (Pseudomonas aeruginosa (strain PA7)): gatB (A6VBJ9)
- Pseudomonas putida (strain ATCC 47054 / DSM 6125 / CFBP 8728 / NCIMB 11950 / KT2440): gatB (Q88PC0)
- Pseudomonas putida (strain ATCC 700007 / DSM 6899 / JCM 31910 / BCRC 17059 / LMG 24140 / F1): gatB (A5VZ21)
- Pseudomonas putida (strain GB-1): gatB (B0KQF9)
- Pseudomonas putida (strain W619): gatB (B1JDP2)
- Pseudomonas savastanoi pv. phaseolicola (strain 1448A / Race 6) (Pseudomonas syringae pv. phaseolicola (strain 1448A / Race 6)): gatB (Q48E91)
- Pseudomonas syringae pv. syringae (strain B728a): gatB (Q4ZNS6)
- Pseudomonas syringae pv. tomato (strain ATCC BAA-871 / DC3000): gatB (Q87WR8)
- Pseudothermotoga lettingae (strain ATCC BAA-301 / DSM 14385 / NBRC 107922 / TMO) (Thermotoga lettingae): gatB (A8F5H5)
- Psychrobacter arcticus (strain DSM 17307 / VKM B-2377 / 273-4): gatB (Q4FUG5)
- Psychrobacter cryohalolentis (strain ATCC BAA-1226 / DSM 17306 / VKM B-2378 / K5): gatB (Q1QDJ5)
- Ralstonia nicotianae (strain ATCC BAA-1114 / GMI1000) (Ralstonia solanacearum): gatB (Q8Y3C6)
- Ralstonia pickettii (strain 12J): gatB (B2U7W0)
- Rhizobium etli (strain ATCC 51251 / DSM 11541 / JCM 21823 / NBRC 15573 / CFN 42): gatB (Q2K933)
- Rhizobium etli (strain CIAT 652): gatB (B3PXX8)
- Rhizobium johnstonii (strain DSM 114642 / LMG 32736 / 3841) (Rhizobium leguminosarum bv. viciae): gatB (Q1MHI9)
- Rhizobium leguminosarum bv. trifolii (strain WSM2304): gatB (B5ZMJ6)
- Rhizobium meliloti (strain 1021) (Ensifer meliloti) (Sinorhizobium meliloti): gatB (Q92QK5)
- Rhizorhabdus wittichii (strain DSM 6014 / CCUG 31198 / JCM 15750 / NBRC 105917 / EY 4224 / RW1) (Sphingomonas wittichii): gatB (A5V3U9)
- Rhodococcus erythropolis (strain PR4 / NBRC 100887): gatB (C0ZXL3)
- Rhodococcus jostii (strain RHA1): gatB (Q0S2I1)
- Rhodococcus opacus (strain B4): gatB (C1B2L3)
- Rhodopirellula baltica (strain DSM 10527 / NCIMB 13988 / SH1): gatB (Q7UK56)
- Rhodopseudomonas palustris (strain ATCC BAA-98 / CGA009): gatB (P61347)
- Rhodopseudomonas palustris (strain BisA53): gatB (Q07L96)
- Rhodopseudomonas palustris (strain BisB18): gatB (Q215W3)
- Rhodopseudomonas palustris (strain BisB5): gatB (Q135J9)
- Rhodopseudomonas palustris (strain HaA2): gatB (Q2IXB5)
- Rhodospirillum centenum (strain ATCC 51521 / SW): gatB (B6IPU4)
- Rhodospirillum rubrum (strain ATCC 11170 / ATH 1.1.1 / DSM 467 / LMG 4362 / NCIMB 8255 / S1): gatB (Q2RPH5)
- Rickettsia africae (strain ESF-5): gatB (C3PMI9)
- Rickettsia bellii (strain OSU 85-389): gatB (A8GV45)
- Rickettsia bellii (strain RML369-C): gatB (Q1RHE8)
- Rickettsia canadensis (strain McKiel): gatB (A8EXM0)
- Rickettsia conorii (strain ATCC VR-613 / Malish 7): gatB (Q92J76)
- Rickettsia felis (strain ATCC VR-1525 / URRWXCal2) (Rickettsia azadi): gatB (Q4UKF0)
- Rickettsia peacockii (strain Rustic): gatB (C4K0R5)
- Rickettsia prowazekii (strain Madrid E): gatB (Q9ZE11)
- Rickettsia rickettsii (strain Iowa): gatB (B0BWC2)
- Rickettsia rickettsii (strain Sheila Smith): gatB (A8GQX6)
- Rickettsia typhi (strain ATCC VR-144 / Wilmington): gatB (Q68XL7)
- Rippkaea orientalis (strain PCC 8801 / RF-1) (Cyanothece sp. (strain PCC 8801)): gatB (B7K293)
- Roseiflexus castenholzii (strain DSM 13941 / HLO8): gatB (A7NQY6)
- Roseiflexus sp. (strain RS-1): gatB (A5USB5)
- Roseobacter denitrificans (strain ATCC 33942 / OCh 114) (Erythrobacter sp. (strain OCh 114)) (Roseobacter denitrificans): gatB (Q163L1)
- Ruegeria pomeroyi (strain ATCC 700808 / DSM 15171 / DSS-3) (Silicibacter pomeroyi): gatB (Q5LPK1)
- Ruegeria sp. (strain TM1040) (Silicibacter sp.): gatB (Q1GIT2)
- Ruminiclostridium cellulolyticum (strain ATCC 35319 / DSM 5812 / JCM 6584 / H10) (Clostridium cellulolyticum): gatB (B8I602)
- Ruthia magnifica subsp. Calyptogena magnifica: gatB (A1AW14)
- Saccharolobus solfataricus (strain ATCC 35092 / DSM 1617 / JCM 11322 / P2) (Sulfolobus solfataricus): gatB (Q980Q3)
- Saccharophagus degradans (strain 2-40 / ATCC 43961 / DSM 17024): gatB (Q21FS7)
- Salinibacter ruber (strain DSM 13855 / M31): gatB (Q2S1B9)
- Salinispora arenicola (strain CNS-205): gatB (A8M5E7)
- Salinispora tropica (strain ATCC BAA-916 / DSM 44818 / JCM 13857 / NBRC 105044 / CNB-440): gatB (A4X491)
- Shouchella clausii (strain KSM-K16) (Alkalihalobacillus clausii): gatB (Q5WJ19)
- Sinorhizobium fredii (strain NBRC 101917 / NGR234): gatB (C3MAA7)
- Sinorhizobium medicae (strain WSM419) (Ensifer medicae): gatB (A6U821)
- Solidesulfovibrio magneticus (strain ATCC 700980 / DSM 13731 / RS-1) (Desulfovibrio magneticus): gatB (C4XIR3)
- Staphylococcus aureus: gatB (Q9RF06)
- Staphylococcus aureus (strain COL): gatB (Q5HEM3)
- Staphylococcus aureus (strain JH1): gatB (A6U304)
- Staphylococcus aureus (strain JH9): gatB (A5IU66)
- Staphylococcus aureus (strain MRSA252): gatB (Q6GFF8)
- Staphylococcus aureus (strain MSSA476): gatB (Q6G834)
- Staphylococcus aureus (strain MW2): gatB (P64202)
- Staphylococcus aureus (strain Mu3 / ATCC 700698): gatB (A7X426)
- Staphylococcus aureus (strain Mu50 / ATCC 700699): gatB (P64201)
- Staphylococcus aureus (strain N315): gatB (P99169)
- Staphylococcus aureus (strain NCTC 8325 / PS 47): gatB (Q2FWZ0)
- Staphylococcus aureus (strain Newman): gatB (A6QIC7)
- Staphylococcus aureus (strain USA300 / TCH1516): gatB (A8Z2R3)
- Staphylococcus aureus (strain USA300): gatB (Q2FFJ6)
- Staphylococcus aureus (strain bovine RF122 / ET3-1): gatB (Q2YU27)
- Staphylococcus carnosus (strain TM300): gatB (B9DMT7)
- Staphylococcus epidermidis (strain ATCC 12228 / FDA PCI 1200): gatB (Q8CRU4)
- Staphylococcus epidermidis (strain ATCC 35984 / DSM 28319 / BCRC 17069 / CCUG 31568 / BM 3577 / RP62A): gatB (Q5HN35)
- Staphylococcus haemolyticus (strain JCSC1435): gatB (Q4L7L3)
- Staphylococcus saprophyticus subsp. saprophyticus (strain ATCC 15305 / DSM 20229 / NCIMB 8711 / NCTC 7292 / S-41): gatB (Q49YU3)
- Staphylococcus sp: gatB (Q45486)
- Streptococcus agalactiae serotype III (strain NEM316): gatB (Q8E3P5)
- Streptococcus agalactiae serotype Ia (strain ATCC 27591 / A909 / CDC SS700): gatB (Q3JZM2)
- Streptococcus agalactiae serotype V (strain ATCC BAA-611 / 2603 V/R): gatB (Q8DY26)
- Streptococcus equi subsp. equi (strain 4047): gatB (C0M7E9)
- Streptococcus equi subsp. zooepidemicus (strain H70): gatB (C0ME96)
- Streptococcus equi subsp. zooepidemicus (strain MGCS10565): gatB (B4U198)
- Streptococcus gordonii (strain Challis / ATCC 35105 / BCRC 15272 / CH1 / DL1 / V288): gatB (A8AVE3)
- Streptococcus mutans serotype c (strain ATCC 700610 / UA159): gatB (Q8DSG6)
- Streptococcus pneumoniae (strain 70585): gatB (C1C5H1)
- Streptococcus pneumoniae (strain ATCC 700669 / Spain 23F-1): gatB (B8ZLK0)
- Streptococcus pneumoniae (strain ATCC BAA-255 / R6): gatB (Q8DR11)
- Streptococcus pneumoniae (strain CGSP14): gatB (B2ILX7)
- Streptococcus pneumoniae (strain Hungary19A-6): gatB (B1I9M7)
- Streptococcus pneumoniae (strain JJA): gatB (C1CCJ9)
- Streptococcus pneumoniae (strain P1031): gatB (C1CIT7)
- Streptococcus pneumoniae (strain Taiwan19F-14): gatB (C1CPU6)
- Streptococcus pneumoniae serotype 19F (strain G54): gatB (B5E1P6)
- Streptococcus pneumoniae serotype 2 (strain D39 / NCTC 7466): gatB (Q04M42)
- Streptococcus pneumoniae serotype 4 (strain ATCC BAA-334 / TIGR4): gatB (Q97SE7)
- Streptococcus pyogenes serotype M1: gatB (Q99YC1)
- Streptococcus pyogenes serotype M12 (strain MGAS2096): gatB (Q1JA75)
- Streptococcus pyogenes serotype M12 (strain MGAS9429): gatB (Q1JKC8)
- Streptococcus pyogenes serotype M18 (strain MGAS8232): gatB (Q8NZM1)
- Streptococcus pyogenes serotype M2 (strain MGAS10270): gatB (Q1JFC0)
- Streptococcus pyogenes serotype M28 (strain MGAS6180): gatB (Q48RQ5)
- Streptococcus pyogenes serotype M3 (strain ATCC BAA-595 / MGAS315): gatB (P0DB26)
- Streptococcus pyogenes serotype M3 (strain SSI-1): gatB (P0DB27)
- Streptococcus pyogenes serotype M4 (strain MGAS10750): gatB (Q1J570)
- Streptococcus pyogenes serotype M49 (strain NZ131): gatB (B5XHZ8)
- Streptococcus pyogenes serotype M5 (strain Manfredo): gatB (A2RCV8)
- Streptococcus pyogenes serotype M6 (strain ATCC BAA-946 / MGAS10394): gatB (Q5XAC8)
- Streptococcus sanguinis (strain SK36): gatB (A3CLF9)
- Streptococcus suis (strain 05ZYH33): gatB (A4VT84)
- Streptococcus suis (strain 98HAH33): gatB (A4VZG6)
- Streptococcus thermophilus (strain ATCC BAA-250 / LMG 18311): gatB (Q5M313)
- Streptococcus thermophilus (strain ATCC BAA-491 / LMD-9): gatB (Q03J82)
- Streptococcus thermophilus (strain CNRZ 1066): gatB (Q5LYF0)
- Streptococcus uberis (strain ATCC BAA-854 / 0140J): gatB (B9DVG5)
- Streptomyces avermitilis (strain ATCC 31267 / DSM 46492 / JCM 5070 / NBRC 14893 / NCIMB 12804 / NRRL 8165 / MA-4680): gatB (Q82JL2)
- Streptomyces coelicolor (strain ATCC BAA-471 / A3(2) / M145): gatB (Q9Z578)
- Stutzerimonas stutzeri (strain A1501) (Pseudomonas stutzeri): gatB (A4VIA8)
- Sulfolobus acidocaldarius (strain ATCC 33909 / DSM 639 / JCM 8929 / NBRC 15157 / NCIMB 11770): gatB (Q4JAU9)
- Sulfurimonas denitrificans (strain ATCC 33889 / DSM 1251) (Thiomicrospira denitrificans (strain ATCC 33889 / DSM 1251)): gatB (Q30QX0)
- Sulfurisphaera tokodaii (strain DSM 16993 / JCM 10545 / NBRC 100140 / 7) (Sulfolobus tokodaii): gatB (Q975Z6)
- Sulfurovum sp. (strain NBC37-1): gatB (A6QAM1)
- Symbiobacterium thermophilum (strain DSM 24528 / JCM 14929 / IAM 14863 / T): gatB (Q67KJ3)
- Synechococcus elongatus (strain ATCC 33912 / PCC 7942 / FACHB-805) (Anacystis nidulans R2): gatB (Q31S19)
- Synechococcus sp. (strain ATCC 27144 / PCC 6301 / SAUG 1402/1) (Anacystis nidulans): gatB (Q5N294)
- Synechococcus sp. (strain CC9605): gatB (Q3AGQ3)
- Synechococcus sp. (strain CC9902): gatB (Q3AVV7)
- Synechococcus sp. (strain JA-2-3B'a(2-13)) (Cyanobacteria bacterium Yellowstone B-Prime): gatB (Q2JNH3)
- Synechococcus sp. (strain JA-3-3Ab) (Cyanobacteria bacterium Yellowstone A-Prime): gatB (Q2JXB3)
- Synechococcus sp. (strain WH7803): gatB (A5GPE6)
- Synechocystis sp. (strain ATCC 27184 / PCC 6803 / Kazusa): gatB (P74215)
- Syntrophotalea carbinolica (strain DSM 2380 / NBRC 103641 / GraBd1) (Pelobacter carbinolicus): gatB (Q3A2J9)
- Syntrophus aciditrophicus (strain SB): gatB1 (Q2LPY6), gatB2 (Q2LXN0)
- Teredinibacter turnerae (strain ATCC 39867 / T7901): gatB (C5BSY9)
- Thermoanaerobacter pseudethanolicus (strain ATCC 33223 / 39E) (Clostridium thermohydrosulfuricum): gatB (B0KBN3)
- Thermoanaerobacter sp. (strain X514): gatB (B0K3S4)
- Thermobifida fusca (strain YX): gatB (Q47SC0)
- Thermodesulfovibrio yellowstonii (strain ATCC 51303 / DSM 11347 / YP87): gatB (B5YL60)
- Thermomicrobium roseum (strain ATCC 27502 / DSM 5159 / P-2): gatB (B9KZK4)
- Thermosipho africanus (strain TCF52B): gatB (B7IHR3)
- Thermosipho melanesiensis (strain DSM 12029 / CIP 104789 / BI429): gatB (A6LLK6)
- Thermosynechococcus vestitus (strain NIES-2133 / IAM M-273 / BP-1): gatB (Q8DGC4)
- Thermotoga maritima (strain ATCC 43589 / DSM 3109 / JCM 10099 / NBRC 100826 / MSB8): gatB (Q9X100)
- Thermotoga neapolitana (strain ATCC 49049 / DSM 4359 / NBRC 107923 / NS-E): gatB (B9K942)
- Thermotoga petrophila (strain ATCC BAA-488 / DSM 13995 / JCM 10881 / RKU-1): gatB (A5IMT3)
- Thermotoga sp. (strain RQ2): gatB (B1LC74)
- Thermus thermophilus (strain ATCC 27634 / DSM 579 / HB8): gatB (Q9LCX2)
- Thermus thermophilus (strain ATCC BAA-163 / DSM 7039 / HB27): gatB (Q72H75)
- Thioalkalivibrio sulfidiphilus (strain HL-EbGR7): gatB (B8GL96)
- Thiobacillus denitrificans (strain ATCC 25259 / T1): gatB (Q3SM40)
- Treponema denticola (strain ATCC 35405 / DSM 14222 / CIP 103919 / JCM 8153 / KCTC 15104): gatB (P61348)
- Treponema pallidum (strain DSM 117211 / Nichols): gatB (O83984)
- Treponema pallidum subsp. pallidum (strain SS14): gatB (B2S4Q8)
- Trichlorobacter lovleyi (strain ATCC BAA-1151 / DSM 17278 / SZ) (Geobacter lovleyi): gatB (B3EA25)
- Trichodesmium erythraeum (strain IMS101): gatB (Q10XY9)
- Trichormus variabilis (strain ATCC 29413 / PCC 7937) (Anabaena variabilis): gatB (Q3M629)
- Tropheryma whipplei (strain TW08/27) (Whipple's bacillus): gatB (Q83HX1)
- Tropheryma whipplei (strain Twist) (Whipple's bacillus): gatB (Q83GA2)
- Ureaplasma parvum serovar 3 (strain ATCC 27815 / 27 / NCTC 11736): gatB (B1AJI4)
- Ureaplasma parvum serovar 3 (strain ATCC 700970): gatB (Q9PPU6)
- Ureaplasma urealyticum serovar 10 (strain ATCC 33699 / Western): gatB (B5ZC51)
- Variovorax paradoxus (strain S110): gatB (C5CY39)
- Vesicomyosocius okutanii subsp. Calyptogena okutanii (strain HA): gatB (A5CX66)
- Wolbachia pipientis subsp. Culex pipiens (strain wPip): gatB (B3CN64)
- Wolbachia pipientis wMel: gatB (P61349)
- Wolbachia sp. subsp. Brugia malayi (strain TRS): gatB (Q5GRT2)
- Wolbachia sp. subsp. Drosophila simulans (strain wRi): gatB (C0R5B9)
- Wolinella succinogenes (strain ATCC 29543 / DSM 1740 / CCUG 13145 / JCM 31913 / LMG 7466 / NCTC 11488 / FDC 602W) (Vibrio succinogenes): gatB (Q7M7Y2)
- Xanthobacter versatilis: gatB (A7IMA9)
- Zymomonas mobilis subsp. mobilis (strain ATCC 31821 / ZM4 / CP4): gatB (Q5NPF4)
